A mathematical model (Saccharomyces cerevisiae)

Compartments: cell (size 1) GO:0005829; extracellular (size 1) GO:0005576

Species
- ADP [cell]: initial 1.29; CHEBI:16761; KEGG C00008
- ATP [cell]: initial 4.29; CHEBI:15422; KEGG C00002
- acetaldehyde [cell]: symbol AcAld; initial 0.178141; CHEBI:15343; KEGG C00084
- 1,3-bisphosphoglycerate [cell]: symbol BPG; initial 0.000736873; CHEBI:16001; KEGG C00236
- dihydroxyacetone phosphate [cell]: symbol DHAP; initial 0.290344; CHEBI:16108; KEGG C00111
- fructose 1,6-bisphosphate [cell]: symbol F16bP; initial 1.1458; CHEBI:28013; KEGG C05378
- fructose 6-phosphate [cell]: symbol F6P; initial 0.0588603; CHEBI:16084; KEGG C05345
- glucose 1-phosphate [cell]: symbol G1P; initial 0.134812; CHEBI:16077
- glycerol 3-phosphate [cell]: symbol G3P; initial 0.0685007; CHEBI:15978; KEGG C00093
- glucose 6-phosphate [cell]: symbol G6P; initial 0.193121; CHEBI:17665; KEGG C00668
- glyceraldehyde 3-phosphate [cell]: symbol GAP; initial 0.0789728; CHEBI:29052; KEGG C00118
- glucose [cell]: symbol GLC; initial 1.57; CHEBI:4167; KEGG C00031
- NAD [cell]: initial 1.50329; CHEBI:15846; KEGG C00003
- 2-phosphoglycerate [cell]: symbol P2G; initial 0.0169345; CHEBI:17835; KEGG C00631
- 3-phosphoglycerate [cell]: symbol P3G; initial 0.117456; CHEBI:17794; KEGG C00197
- phosphoenolpyruvate [cell]: symbol PEP; initial 0.152501; CHEBI:18021; KEGG C00074
- pyruvate [cell]: symbol PYR; initial 0.527118; CHEBI:15361; KEGG C00022
- trehalose 6-phosphate [cell]: symbol T6P; initial 0.02; CHEBI:18283
- UDP [cell]: initial 0.2815; CHEBI:17659
- UTP [cell]: initial 0.6491; CHEBI:46398
- AMP [cell]: initial 0.44; fixed; CHEBI:16027; KEGG C00020
- NADH [cell]: initial 0.0867097; fixed; CHEBI:16908; KEGG C00004
- UDP glucose [cell]: symbol UDG; initial 0.467246; fixed; CHEBI:18066
- acetate [cell]: symbol ACE; initial 55.7501; fixed; CHEBI:30089
- ethanol [cell]: symbol EtOH; initial 55.4726; fixed; CHEBI:16236; KEGG C00469
- fructose 2,6-bisphosphate [cell]: symbol F26bP; initial 0.003; fixed; CHEBI:28602; KEGG C00665
- glucose [extracellular]: symbol GLCx; initial 74; fixed; CHEBI:4167; KEGG C00031
- glycerol [cell]: symbol GLY; initial 0.15; fixed; CHEBI:17754; KEGG C00116
- succinate [cell]: symbol SUC; initial 0; fixed; CHEBI:30031; KEGG C00042
- trehalose [cell]: symbol TRH; initial 0.00384697; fixed; CHEBI:16551; KEGG C01083
- ADH1 [cell]: initial 0.0409771; fixed
- ADH5 [cell]: initial 0.0010625; fixed
- CDC19 [cell]: initial 0.512098; fixed
- ENO1 [cell]: initial 0.171593; fixed
- ENO2 [cell]: initial 0.493612; fixed
- FBA1 [cell]: initial 0.0367018; fixed
- GLK1 [cell]: initial 0.0112717; fixed
- GPD1 [cell]: initial 0.00170878; fixed
- GPD2 [cell]: initial 0.000198351; fixed
- GPM1 [cell]: initial 0.1825; fixed
- HOR2 [cell]: initial 0.00136837; fixed
- HXK1 [cell]: initial 0.00419519; fixed
- HXK2 [cell]: initial 0.0153328; fixed
- PDC1 [cell]: initial 0.266953; fixed
- PDC5 [cell]: initial 0.00308869; fixed
- PDC6 [cell]: initial 0.00163522; fixed
- PFK1 [cell]: initial 0.0116963; fixed
- PFK2 [cell]: initial 0.00975916; fixed
- PGI1 [cell]: initial 0.0345727; fixed
- PGK1 [cell]: initial 0.0644142; fixed
- PGM1 [cell]: initial 0.000815574; fixed; SGD S000001610; UniProt P33401 PGM1
- PGM2 [cell]: initial 0.000314672; fixed; SGD S000004711; UniProt P37012 PGM2
- PYK2 [cell]: initial 0.00151748; fixed
- RHR2 [cell]: initial 0.0127951; fixed
- TDH1 [cell]: initial 0.0877162; fixed
- TDH2 [cell]: initial 0; fixed
- TDH3 [cell]: initial 1.0511; fixed
- TPI1 [cell]: initial 0.0735895; fixed
- TPS1 [cell]: initial 0.00084812; fixed; SGD S000000330; UniProt Q00764 TPS1
- TPS2 [cell]: initial 0.000664963; fixed; SGD S000002481; UniProt P31688 TPS2
- UGP1 [cell]: initial 0.00155053; fixed; SGD S000001518; UniProt P32861 UGP1

Reactions
1. alcohol dehydrogenase (biochemical reaction): acetaldehyde [cell] + NADH [cell] <=> ethanol [cell] + NAD [cell]
   modifiers: ADH1 [cell], ADH5 [cell], acetaldehyde [cell], NADH [cell], ethanol [cell], NAD [cell]
   rate = cell * rmm_bb(AcAld, NADH, EtOH, NAD, Vmax, Kacald, Kiacald, Knadh, Kinadh, Ketoh, Kietoh, Knad, Kinad, Keq)
   with Vmax = 111.335 mM per second, Ketoh = 17 mM, Kinad = 0.92 mM, Keq = 14492.8, Knad = 0.17 mM, Knadh = 0.11 mM, Kinadh = 0.031 mM, Kacald = 1.11 mM, Kiacald = 1.1 mM, Kietoh = 90 mM
   KEGG R00754, EC 1.1.1.1, GO:0004022
2. adenylate kinase (biochemical reaction): 2 ADP [cell] <=> ATP [cell] + AMP [cell]
   modifiers: ADP [cell], AMP [cell], ATP [cell]
   rate = cell * rma(ADP * ADP, AMP * ATP, k, Keq)
   with k = 0.75 per mM per second, Keq = 0.45
   EC 2.7.4.3, GO:0004017, KEGG R00127
3. ATPase (biochemical reaction): ATP [cell] => ADP [cell]
   modifier: ATP [cell]
   rate = cell * imm1_np(ATP, Vmax, Katp)
   with Vmax = 1.13333 mM per second, Katp = 3 mM
   GO:0016887
4. enolase (biochemical reaction): 2-phosphoglycerate [cell] <=> phosphoenolpyruvate [cell]
   modifiers: ENO1 [cell], ENO2 [cell], 2-phosphoglycerate [cell], phosphoenolpyruvate [cell]
   rate = cell * rmm1(P2G, PEP, Vmax, Kp2g, Kpep, Keq)
   with Vmax = 3.36 mM per second, Kp2g = 0.04 mM, Keq = 6.7, Kpep = 0.5 mM
   KEGG R00658, EC 4.2.1.11, GO:0004634
5. fructosebisphosphate aldolase (biochemical reaction): fructose 1,6-bisphosphate [cell] <=> dihydroxyacetone phosphate [cell] + glyceraldehyde 3-phosphate [cell]
   modifiers: FBA1 [cell], fructose 1,6-bisphosphate [cell], dihydroxyacetone phosphate [cell], glyceraldehyde 3-phosphate [cell]
   rate = cell * rmm_ub(F16bP, DHAP, GAP, Vmax, Kf16bp, Kdhap, Kgap, Kigap, Keq)
   with Vmax = 1.57817 mM per second, Kf16bp = 0.3 mM, Keq = 0.069 mM, Kdhap = 2 mM, Kgap = 2.4 mM, Kigap = 10 mM
   KEGG R01068, EC 4.1.2.13, GO:0004332
6. glycerol 3-phosphate dehydrogenase (biochemical reaction): dihydroxyacetone phosphate [cell] + NADH [cell] <=> glycerol 3-phosphate [cell] + NAD [cell]
   modifiers: ADP [cell] (lowers the rate), ATP [cell] (lowers the rate), fructose 1,6-bisphosphate [cell] (lowers the rate), GPD1 [cell], GPD2 [cell], dihydroxyacetone phosphate [cell], NADH [cell], glycerol 3-phosphate [cell], NAD [cell]
   rate = cell * rmm2_3i(DHAP, NADH, G3P, NAD, F16bP, ATP, ADP, Vmax, Kdhap, Knadh, Kg3p, Knad, Kfbp, Katp, Kadp, Keq)
   with Vmax = 0.783333 mM per second, Knadh = 0.023 mM, Kdhap = 0.54 mM, Keq = 10000, Kfbp = 4.8 mM, Katp = 0.73 mM, Kadp = 2 mM, Knad = 0.93 mM, Kg3p = 1.2 mM
   EC 1.1.1.94, KEGG R00842
7. phosphoglyceromutase (biochemical reaction): 3-phosphoglycerate [cell] <=> 2-phosphoglycerate [cell]
   modifiers: GPM1 [cell], 3-phosphoglycerate [cell], 2-phosphoglycerate [cell]
   rate = cell * rmm1(P3G, P2G, Vmax, Kp3g, Kp2g, Keq)
   with Vmax = 43.0833 mM per second, Kp3g = 1.2 mM, Keq = 0.19, Kp2g = 0.08 mM
   EC 5.4.2.1, GO:0004619, KEGG R01518
8. glycerol 3-phosphatase (biochemical reaction): glycerol 3-phosphate [cell] => glycerol [cell]
   modifiers: HOR2 [cell], RHR2 [cell], glycerol 3-phosphate [cell]
   rate = cell * imm1_np(G3P, Vmax, Kg3p)
   with Vmax = 0.883333 mM per second, Kg3p = 3.5 mM
   EC 3.1.3.21, KEGG R00841
9. hexokinase [GLK1] (biochemical reaction): glucose [cell] + ATP [cell] <=> glucose 6-phosphate [cell] + ADP [cell]
   modifiers: GLK1 [cell] (raises the rate), glucose [cell], ATP [cell], glucose 6-phosphate [cell], ADP [cell]
   rate = cell * rmm2(GLC, ATP, G6P, ADP, GLK1 * kcat, Kglc, Katp, Kg6p, Kadp, Keq_HXK)
   with kcat = 0.0721 per second, Kglc = 0.0106 mM, Katp = 0.865 mM, Kg6p = 30 mM, Kadp = 0.23 mM
   KEGG R02848, EC 2.7.1.1, GO:0004396
10. hexokinase [HXK1] (biochemical reaction): glucose [cell] + ATP [cell] <=> glucose 6-phosphate [cell] + ADP [cell]
   modifiers: HXK1 [cell] (raises the rate), trehalose 6-phosphate [cell] (lowers the rate), glucose [cell], ATP [cell], glucose 6-phosphate [cell], ADP [cell]
   rate = cell * hxk_t6p(GLC, ATP, G6P, ADP, T6P, HXK1 * kcat, Kglc, Katp, Kg6p, Kadp, Kit6p, Keq_HXK)
   with kcat = 10.2 per second, Kglc = 0.15 mM, Katp = 0.293 mM, Kg6p = 30 mM, Kadp = 0.23 mM, Kit6p = 0.2 mM
   KEGG R02848, EC 2.7.1.1, GO:0004396
11. hexokinase [HXK2] (biochemical reaction): glucose [cell] + ATP [cell] <=> glucose 6-phosphate [cell] + ADP [cell]
   modifiers: HXK2 [cell] (raises the rate), trehalose 6-phosphate [cell] (lowers the rate), glucose [cell], ATP [cell], glucose 6-phosphate [cell], ADP [cell]
   rate = cell * hxk_t6p(GLC, ATP, G6P, ADP, T6P, HXK2 * kcat, Kglc, Katp, Kg6p, Kadp, Kit6p, Keq_HXK)
   with kcat = 63.1 per second, Kglc = 0.2 mM, Katp = 0.195 mM, Kg6p = 30 mM, Kadp = 0.23 mM, Kit6p = 0.04 mM
   KEGG R02848, EC 2.7.1.1, GO:0004396
12. pyruvate decarboxylase [PDC1] (biochemical reaction): pyruvate [cell] => acetaldehyde [cell]
   modifiers: PDC1 [cell] (raises the rate), pyruvate [cell]
   rate = cell * imm1_np(PYR, PDC1 * kcat, Kpyr)
   with kcat = 12.14 per second, Kpyr = 8.5 mM
   KEGG R00636, EC 4.1.1.1, GO:0004737
13. pyruvate decarboxylase [PDC5] (biochemical reaction): pyruvate [cell] => acetaldehyde [cell]
   modifiers: PDC5 [cell] (raises the rate), pyruvate [cell]
   rate = cell * imm1_np(PYR, PDC5 * kcat, Kpyr)
   with kcat = 10.32 per second, Kpyr = 7.08 mM
   KEGG R00636, EC 4.1.1.1, GO:0004737
14. pyruvate decarboxylase [PDC6] (biochemical reaction): pyruvate [cell] => acetaldehyde [cell]
   modifiers: PDC6 [cell] (raises the rate), pyruvate [cell]
   rate = cell * imm1_np(PYR, PDC6 * kcat, Kpyr)
   with kcat = 9.21 per second, Kpyr = 2.92 mM
   KEGG R00636, EC 4.1.1.1, GO:0004737
15. phosphofructokinase (biochemical reaction): ATP [cell] + fructose 6-phosphate [cell] => ADP [cell] + fructose 1,6-bisphosphate [cell]
   modifiers: AMP [cell] (raises the rate), fructose 2,6-bisphosphate [cell] (raises the rate), PFK1 [cell], PFK2 [cell], fructose 6-phosphate [cell], ATP [cell], fructose 1,6-bisphosphate [cell], ADP [cell]
   rate = cell * pfk_keq(F6P, ATP, F16bP, ADP, AMP, F26bP, min(PFK1, PFK2) * kcat, gR, Kf6p, Katp, L0, Ciatp, Kiatp, Camp, Kamp, Cf26, Kf26, Cf16, Kf16, Catp, Kadp, Keq)
   with kcat = 209.6 per second, gR = 5.12, Kf6p = 0.1 mM, Katp = 0.71 mM, L0 = 0.66, Ciatp = 100, Kiatp = 0.65 mM, Camp = 0.0845, Kamp = 0.0995 mM, Cf26 = 0.0174, Kf26 = 0.000682 mM, Cf16 = 0.397, Kf16 = 0.111 mM, Catp = 3, Kadp = 1 mM, Keq = 800
   EC 2.7.1.11, GO:0003872, KEGG R00756
16. phosphoglucose isomerase (biochemical reaction): glucose 6-phosphate [cell] <=> fructose 6-phosphate [cell]
   modifiers: PGI1 [cell], glucose 6-phosphate [cell], fructose 6-phosphate [cell]
   rate = cell * rmm1(G6P, F6P, Vmax, Kg6p, Kf6p, Keq)
   with Vmax = 17.6 mM per second, Kg6p = 1.4 mM, Keq = 0.29, Kf6p = 0.3 mM
   KEGG R00771, EC 5.3.1.9, GO:0004347
17. 3-phosphoglycerate kinase (biochemical reaction): ADP [cell] + 1,3-bisphosphoglycerate [cell] <=> ATP [cell] + 3-phosphoglycerate [cell]
   modifiers: PGK1 [cell], 1,3-bisphosphoglycerate [cell], ADP [cell], 3-phosphoglycerate [cell], ATP [cell]
   rate = cell * rmm2(BPG, ADP, P3G, ATP, Vmax, Kbpg, Kadp, Kp3g, Katp, Keq)
   with Vmax = 259.22 mM per second, Keq = 3200, Kp3g = 0.53 mM, Katp = 0.3 mM, Kbpg = 0.003 mM, Kadp = 0.2 mM
   KEGG R01512, EC 2.7.2.3, GO:0004618
18. phosphoglucomutase (biochemical reaction): glucose 6-phosphate [cell] <=> glucose 1-phosphate [cell]
   modifiers: PGM1 [cell], PGM2 [cell], glucose 6-phosphate [cell], glucose 1-phosphate [cell]
   rate = rescale_TRH * cell * rmm1(G6P, G1P, Vmax, Kg6p, Kg1p, Keq)
   with Vmax = 0.00590833 mM per second, Kg6p = 0.05 mM, Kg1p = 0.023 mM, Keq = 0.1667
   EC 5.4.2.2
19. pyruvate kinase (biochemical reaction): ADP [cell] + phosphoenolpyruvate [cell] <=> ATP [cell] + pyruvate [cell]
   modifiers: CDC19 [cell], PYK2 [cell], phosphoenolpyruvate [cell], ADP [cell], pyruvate [cell], ATP [cell]
   rate = cell * rmm2(PEP, ADP, PYR, ATP, Vmax, Kpep, Kadp, Kpyr, Katp, Keq)
   with Vmax = 16.6667 mM per second, Kpep = 0.14 mM, Kadp = 0.53 mM, Keq = 6500, Kpyr = 21 mM, Katp = 1.5 mM
   KEGG R00200, EC 2.7.1.40, GO:0004743
20. glyceraldehyde phosphate dehydrogenase [TDH1] (biochemical reaction): glyceraldehyde 3-phosphate [cell] + NAD [cell] <=> 1,3-bisphosphoglycerate [cell] + NADH [cell]
   modifiers: TDH1 [cell] (raises the rate), glyceraldehyde 3-phosphate [cell], NAD [cell], 1,3-bisphosphoglycerate [cell], NADH [cell]
   rate = cell * rmm2(GAP, NAD, BPG, NADH, TDH1 * kcat, Kgap, Knad, Kbpg, Knadh, Keq_TDH)
   with kcat = 19.12 per second, Kgap = 0.495 mM, Knad = 0.09 mM, Kbpg = 0.0098 mM, Knadh = 0.06 mM
   KEGG R01061, EC 1.2.1.12, GO:0004365
21. glyceraldehyde phosphate dehydrogenase [TDH2] (biochemical reaction): glyceraldehyde 3-phosphate [cell] + NAD [cell] <=> 1,3-bisphosphoglycerate [cell] + NADH [cell]
   modifiers: TDH2 [cell] (raises the rate), glyceraldehyde 3-phosphate [cell], NAD [cell], 1,3-bisphosphoglycerate [cell], NADH [cell]
   rate = cell * rmm2(GAP, NAD, BPG, NADH, TDH2 * kcat, Kgap, Knad, Kbpg, Knadh, Keq_TDH)
   with kcat = 8.633 per second, Kgap = 0.77 mM, Knad = 0.09 mM, Kbpg = 0.0098 mM, Knadh = 0.06 mM
   KEGG R01061, EC 1.2.1.12, GO:0004365
22. glyceraldehyde phosphate dehydrogenase [TDH3] (biochemical reaction): glyceraldehyde 3-phosphate [cell] + NAD [cell] <=> 1,3-bisphosphoglycerate [cell] + NADH [cell]
   modifiers: TDH3 [cell] (raises the rate), glyceraldehyde 3-phosphate [cell], NAD [cell], 1,3-bisphosphoglycerate [cell], NADH [cell]
   rate = cell * rmm2(GAP, NAD, BPG, NADH, TDH3 * kcat, Kgap, Knad, Kbpg, Knadh, Keq_TDH)
   with kcat = 18.162 per second, Kgap = 0.423 mM, Knad = 0.09 mM, Kbpg = 0.909 mM, Knadh = 0.06 mM
   KEGG R01061, EC 1.2.1.12, GO:0004365
23. triosephosphate isomerase (biochemical reaction): dihydroxyacetone phosphate [cell] <=> glyceraldehyde 3-phosphate [cell]
   modifiers: TPI1 [cell], dihydroxyacetone phosphate [cell], glyceraldehyde 3-phosphate [cell]
   rate = cell * rma(DHAP, GAP, k, Keq)
   with k = 7500 per second, Keq = 0.045
   KEGG R01015, EC 5.3.1.1, GO:0004807
24. T6P phosphatase (biochemical reaction): trehalose 6-phosphate [cell] => trehalose [cell]
   modifiers: TPS1 [cell], TPS2 [cell], trehalose 6-phosphate [cell]
   rate = rescale_TRH * cell * imm1_np(T6P, Vmax, Kt6p)
   with Vmax = 0.108333 mM per second, Kt6p = 0.5 mM
   EC 3.1.3.12
25. T6P synthase (biochemical reaction): glucose 6-phosphate [cell] + UDP glucose [cell] => trehalose 6-phosphate [cell] + UDP [cell]
   modifiers: TPS1 [cell], TPS2 [cell], glucose 6-phosphate [cell], UDP glucose [cell]
   rate = rescale_TRH * cell * imm2_np(G6P, UDG, Vmax, Kg6p, Kudg)
   with Vmax = 0.02285 mM per second, Kg6p = 3.8 mM, Kudg = 0.886 mM
   EC 2.4.1.15
26. UDP glucose phosphorylase (biochemical reaction): glucose 1-phosphate [cell] + UTP [cell] => UDP glucose [cell]
   modifiers: UGP1 [cell], UTP [cell], glucose 1-phosphate [cell], UDP glucose [cell]
   rate = rescale_TRH * cell * ugp_fun(UTP, G1P, UDG, Vmax, Kutp, Kiutp, Kg1p, Kiudg)
   with Vmax = 0.613667 mM per second, Kutp = 0.11 mM, Kiutp = 0.11 mM, Kg1p = 0.32 mM, Kiudg = 0.0035 mM
   EC 2.7.7.9
27. acetate branch (biochemical reaction): acetaldehyde [cell] + NAD [cell] => acetate [cell] + NADH [cell]
   modifiers: acetaldehyde [cell], NAD [cell]
   rate = cell * ima(AcAld * NAD, k)
   with k = 0.0055434 per mM per second
   GO:0006105
28. succinate branch (biochemical reaction): pyruvate [cell] + 3 NAD [cell] => 0.75 succinate [cell] + 3 NADH [cell]
   modifiers: pyruvate [cell], NAD [cell]
   rate = cell * ima(PYR * NAD, k)
   with k = 0.00549664 per mM per second
   GO:0006105
29. UDP to UTP pseudoreaction (biochemical reaction): UDP [cell] + ATP [cell] => UTP [cell] + ADP [cell]
   modifiers: UDP [cell], ATP [cell]
   rate = rescale_TRH * cell * ima(UDP * ATP, k)
   with k = 0.00345027 per mM per second
30. glucose transport (transport): glucose [extracellular] <=> glucose [cell]
   modifiers: glucose [extracellular], glucose [cell]
   rate = cell * fd(GLCx, GLC, Vmax, Kglc, Ki)
   with Vmax = 3.35 mM per second, Kglc = 0.9 mM, Ki = 0.91
   GO:0015758

Rules and equations
- AMP = max(sum_AXP - ATP - ADP, 0)
- NADH = max(sum_NAD - NAD, 0)
- UDG = max(sum_UXP - UTP - UDP, 0)
- energy_charge = (ATP + ADP / 2) / sum_AXP
- fit_conc = sqrt(((1 - DHAP * volume * NA / 3496987)^2 + (1 - F16bP * volume * NA / 13800392)^2 + (1 - F6P * volume * NA / 708930)^2 + (1 - G6P * volume * NA / 2326001)^2 + (1 - GAP * volume * NA / 951170)^2 + (1 - GLC * volume * NA / 18909525)^2 + (1 - PEP * volume * NA / 1836769)^2 + (1 - PYR * volume * NA / 6348755)^2 + (1 - sum_PXG * volume * NA / 1618640)^2) / 9)
- sum_PXG = P2G + P3G

Functions
- fd(S, P, V, K, Ki) = V * (S - P) / K / (1 + S / K + P / K + Ki * S / K * P / K)
- rmm2(S1, S2, P1, P2, V, KS1, KS2, KP1, KP2, Keq) = V * (S1 * S2 / (KS1 * KS2) - P1 * P2 / (KS1 * KS2 * Keq)) / ((1 + S1 / KS1 + P1 / KP1) * (1 + S2 / KS2 + P2 / KP2))
- rmm1(S, P, V, KS, KP, Keq) = V * (S / KS - P / (KS * Keq)) / (1 + S / KS + P / KP)
- rmm_ub(S, P1, P2, V, KS, KP1, KP2, KiP2, Keq) = V * (S / KS - P1 * P2 / (KS * Keq)) / (1 + S / KS + P1 / KP1 + P2 / KP2 + S * P2 / (KS * KiP2) + P1 * P2 / (KP1 * KP2))
- rma(S, P, k, Keq) = k * (S - P / Keq)
- hill(S, Vmax, KS, nH) = Vmax * (S / KS)^nH / (1 + (S / KS)^nH)
- rmm_bb(S1, S2, P1, P2, V, KS1, KiS1, KS2, KiS2, KP1, KiP1, KP2, KiP2, Keq) = V * (S1 * S2 / (KS1 * KiS2) - P1 * P2 / (KS1 * KiS2 * Keq)) / (1 + S2 / KiS2 + S1 * KS2 / (KiS2 * KS1) + P1 * KP2 / (KiP2 * KP1) + P2 / KiP2 + S1 * S2 / (KiS2 * KS1) + S2 * P1 * KP2 / (KiS2 * KiP2 * KP1) + S1 * P2 * KS2 / (KiS2 * KiP2 * KS1) + P1 * P2 / (KP1 * KiP2) + S1 * S2 * P1 / (KiS2 * KiP1 * KS1) + S1 * P1 * P2 / (KiS1 * KiP2 * KP1))
- ima(S, k) = k * S
- pfk_keq(F6P, ATP, F16bP, ADP, AMP, F26bP, Vmax, gR, Kf6p, Katp, L0, Ciatp, Kiatp, Camp, Kamp, Cf26, Kf26, Cf16, Kf16, Catp, Kadp, Keq) = Vmax * gR * F6P / Kf6p * ATP / Katp * (1 - F16bP * ADP / (F6P * ATP) / Keq) * (1 + F6P / Kf6p + ATP / Katp + gR * F6P / Kf6p * ATP / Katp + F16bP / Kf16 + ADP / Kadp + gR * F16bP / Kf16 * ADP / Kadp) / ((1 + F6P / Kf6p + ATP / Katp + gR * F6P / Kf6p * ATP / Katp + F16bP / Kf16 + ADP / Kadp + gR * F16bP / Kf16 * ADP / Kadp)^2 + L0 * ((1 + Ciatp * ATP / Kiatp) / (1 + ATP / Kiatp))^2 * ((1 + Camp * AMP / Kamp) / (1 + AMP / Kamp))^2 * ((1 + Cf26 * F26bP / Kf26 + Cf16 * F16bP / Kf16) / (1 + F26bP / Kf26 + F16bP / Kf16))^2 * (1 + Catp * ATP / Katp)^2)
- max(a, b) = (a + b + abs(a - b)) / 2
- imm1_np(S, V, KS) = V * S / KS / (1 + S / KS)
- rmm2_3i(S1, S2, P1, P2, i1, i2, i3, V, KS1, KS2, KP1, KP2, Ki1, Ki2, Ki3, Keq) = V / (KS1 * KS2) * (S1 * S2 - P1 * P2 / Keq) / ((1 + i1 / Ki1 + i2 / Ki2 + i3 / Ki3) * (1 + S1 / KS1 + P1 / KP1) * (1 + S2 / KS2 + P2 / KP2))
- min(a, b) = (a + b - abs(a - b)) / 2
- imm2_np(S1, S2, V, KS1, KS2) = V * S1 * S2 / (KS1 * KS2) / ((1 + S1 / KS1) * (1 + S2 / KS2))
- ugp_fun(UTP, G1P, UDG, Vmax, Kutp, Kiutp, Kg1p, Kiudg) = Vmax * UTP * G1P / (Kutp * Kg1p) / (Kiutp / Kutp + UTP / Kutp + G1P / Kg1p + UTP * G1P / (Kutp * Kg1p) + Kiutp / Kutp * UDG / Kiudg + G1P * UDG / (Kg1p * Kiudg))
- hxk_t6p(S1, S2, P1, P2, I, V, KS1, KS2, KP1, KP2, KI, Keq) = V * (S1 * S2 / (KS1 * KS2) - P1 * P2 / (KS1 * KS2 * Keq)) / ((1 + S1 / KS1 + P1 / KP1 + I / KI) * (1 + S2 / KS2 + P2 / KP2))

Parameters
Keq_HXK = 2000; Keq_TDH = 0.00533413; NA (Avogadro constant) = 6.02214e+20 per mmol; rescale_TRH = 38.8857; sum_AXP = 6.02 mM; sum_NAD = 1.59 mM; sum_UXP = 1.39785 mM; volume = 2e-14 litre

Initial assignments
- ADH1 = 493540 / volume / NA
- ADH5 = 12797 / volume / NA
- ACE = 671469373 / volume / NA
- CDC19 = 6167846 / volume / NA
- DHAP = 3496987 / volume / NA
- EtOH = 668127260 / volume / NA
- ENO1 = 2066714 / volume / NA
- ENO2 = 5945196 / volume / NA
- F16bP = 13800392 / volume / NA
- F6P = 708930 / volume / NA
- FBA1 = 442047 / volume / NA
- G6P = 2326001 / volume / NA
- GAP = 951170 / volume / NA
- GLC = 18909525 / volume / NA
- GPM1 = 2198082 / volume / NA
- GLK1 = 135760 / volume / NA
- G3P = 825042 / volume / NA
- GPD1 = 20581 / volume / NA
- GPD2 = 2389 / volume / NA
- G1P = 1623715 / volume / NA
- HXK1 = 50528 / volume / NA
- HXK2 = 184673 / volume / NA
- HOR2 = 16481 / volume / NA
- PEP = 1836769 / volume / NA
- PYR = 6348755 / volume / NA
- PDC1 = 3215253 / volume / NA
- PDC5 = 37201 / volume / NA
- PDC6 = 19695 / volume / NA
- PFK1 = 140873 / volume / NA
- PFK2 = 117542 / volume / NA
- PGI1 = 416403 / volume / NA
- PGK1 = 775823 / volume / NA
- PYK2 = 18277 / volume / NA
- PGM1 = 9823 / volume / NA
- PGM2 = 3790 / volume / NA
- RHR2 = 154108 / volume / NA
- TRH = 46334 / volume / NA
- TDH1 = 1056478 / volume / NA
- TDH3 = 12659757 / volume / NA
- TPI1 = 886332 / volume / NA
- TPS1 = 10215 / volume / NA
- TPS2 = 8009 / volume / NA
- UGP1 = 18675 / volume / NA

This is Smallbone2013 - Glycolysis in S.cerevisiae - Iteration 09 (BioModels MODEL1303260009).

Organism: Saccharomyces cerevisiae

Smallbone2013 - Glycolysis in S.cerevisiae - Iteration 09
This model is described in the article:
A model of yeast glycolysis based on a consistent kinetic characterization of all its enzymes
Kieran Smallbone, Hanan L. Messiha, Kathleen M. Carroll, Catherine L. Winder, Naglis Malys, Warwick B. Dunn, Ettore Murabito, Neil Swainston, Joseph O. Dada, Farid Khan, Pınar Pir, Evangelos Simeonidis, Irena Spasić, Jill Wishart, Dieter Weichart, Neil W. Hayes, Daniel Jameson, David S. Broomhead, Stephen G. Oliver, Simon J. Gaskell, John E.G. McCarthy, Norman W. Paton, Hans V. Westerhoff, Douglas B. Kell, Pedro Mendes
FEBS Letters (in press)
Abstract:
We present an experimental and computational pipeline for the generation of kinetic models of metabolism, and demonstrate its application to glycolysis in Saccharomyces cerevisiae. Starting from an approximate mathematical model, we employ a “cycle of knowledge” strategy, identifying the steps with most control over flux. Kinetic parameters of the individual isoenzymes within these steps are measured experimentally under a standardised set of conditions. Experimental strategies are applied to establish a set of in vivo concentrations for isoenzymes and metabolites. The data are integrated into a mathematical model that is used to predict a new set of metabolite concentrations and reevaluate the control properties of the system. This bottom-up modelling study reveals that control over the metabolic network most directly involved in yeast glycolysis is more widely distributed than previously thought.